# IRF4
Organism: Homo sapiens

Complexes listed under this subunit:
IRF4 x4 [PDB; PDB:7rh2, PDB:7ogs, PDB:7oot, PDB:7jm4, PDB:7o56]